# GPR4-GPR68 complex

Organism: Homo sapiens
Source: CORUM
Cell line: HEK293 cells
Purification: beta galactosidase complementation
Reference: PMID 17023202

Subunits (2):
- GPR4 (G protein-coupled receptor 4): G-protein coupled receptor 4
- GPR68 (G protein-coupled receptor 68): Ovarian cancer G-protein coupled receptor 1

Synonyms: GPR4-OGR1 complex
Functions: G protein-coupled receptor signaling pathway
